Regulog: ModE - Burkholderia
Species: Burkholderia
Database: RegPrecise 3
Biological process: Molybdenum homeostasis
Effector: Molybdate
Regulator family: ModE
Regulator type: Transcription factor
Regulation mode: repressor (activator)
Genomes: Burkholderia mallei ATCC 23344 (3 genes); Burkholderia xenovorans LB400 (6 genes); Burkholderia vietnamiensis G4 (3 genes); Burkholderia pseudomallei K96243 (3 genes); Burkholderia cepacia AMMD (3 genes); Burkholderia phymatum STM815 (3 genes); Burkholderia sp. 383 (3 genes)
Most common sites: CGTTATAACCTCGCGTATATTACG, CGTTATAACCTTTCATATATTACG, CGTTACGTCGTTCATTTCACAACG, CGTTATAACCGGCGCTATATTACG, CGTTATAACCTCCCCTATATTACG, CGCTGTAACCAGACATATATTACG

Regulated gene orthologs, most conserved first:
- modA (Molybdate ABC transporter, substrate-binding protein): 7 of 7 genomes (BMAA0299, Bxe_B2848, Bcep1808_4236, BPSS1786, Bamb_3228, Bphy_4405, Bcep18194_B2236)
- modB (Molybdate ABC transporter, permease protein): 7 of 7 genomes (BMAA0298, Bxe_B2849, Bcep1808_4235, BPSS1787, Bamb_3227, Bphy_4404, Bcep18194_B2237)
- modC (Molybdate ABC transporter, ATP-binding protein): 7 of 7 genomes (BMAA0297, Bxe_B2850, Bcep1808_4234, BPSS1788, Bamb_3226, Bphy_4403, Bcep18194_B2238)
